Relations between molecules in a Homo sapiens pathway from PathBank.
These relations were computed from reaction records, so a cited paper may support only one of the underlying steps.

- Each of Coenzyme A, 2-oxoadipic acid is consumed under control of DHTKD1, DLD, DLST.
- cis,cis-2-amino-3-(3-oxoprop-1-enyl)but-2-enedioic acid is consumed under control of ACMSD.
- Each of Coenzyme A, 2-oxoadipic acid is used to produce glutaryl-CoA.
- 2-aminomuconic 6-semialdehyde is used to produce (3E)-2-oxohex-3-enedioate, ammonium.
- (3E)-2-oxohex-3-enedioate is used to produce 2-oxoadipic acid.
- cis,cis-2-amino-3-(3-oxoprop-1-enyl)but-2-enedioic acid is used to produce 2-aminomuconic 6-semialdehyde.
- ACMSD controls production of 2-aminomuconic 6-semialdehyde.
- Each of DHTKD1, DLD, DLST controls production of glutaryl-CoA.
- Coenzyme A reacts with 2-oxoadipic acid.
- Found in complexes with one another: DHTKD1, DLD, DLST [PMID 29211711].

Genes (4): ACMSD, DHTKD1, DLD, DLST
Small molecules (7): (3E)-2-oxohex-3-enedioate; 2-aminomuconic 6-semialdehyde; 2-oxoadipic acid; Coenzyme A; ammonium; cis,cis-2-amino-3-(3-oxoprop-1-enyl)but-2-enedioic acid; glutaryl-CoA

Pathway: 2-Amino-3-Carboxymuconate Semialdehyde Degradation